Pathway: IMP biosynthesis via de novo pathway
Organism: Ruegeria pomeroyi (strain ATCC 700808 / DSM 15171 / DSS-3) (Silicibacter pomeroyi)

Class: Purine metabolism

Sub-pathway: 5-amino-1-(5-phospho-D-ribosyl)imidazole from N(2)-formyl-N(1)-(5-phospho-D-ribosyl)glycinamide
Step 1 of 2: Phosphoribosylformylglycinamidine synthase subunit PurL, gene purL (SPO1870), UniProt Q5LS98, EC 6.3.5.3
  N(2)-formyl-N(1)-(5-phospho-beta-D-ribosyl)glycinamide + L-glutamine + ATP + H2O = 2-formamido-N(1)-(5-O-phospho-beta-D-ribosyl)acetamidine + L-glutamate + ADP + phosphate + H(+) [RHEA:17129]
  Location: Cytoplasm
  Evidence for the pathway: by sequence model
Step 1 of 2: Phosphoribosylformylglycinamidine synthase subunit PurQ, gene purQ (SPO1890), UniProt Q5LS78, EC 6.3.5.3, 3.5.1.2
  N(2)-formyl-N(1)-(5-phospho-beta-D-ribosyl)glycinamide + L-glutamine + ATP + H2O = 2-formamido-N(1)-(5-O-phospho-beta-D-ribosyl)acetamidine + L-glutamate + ADP + phosphate + H(+) [RHEA:17129]
  L-glutamine + H2O = L-glutamate + NH4(+) [RHEA:15889]
  Location: Cytoplasm
  Function: Part of the phosphoribosylformylglycinamidine synthase complex involved in the purines biosynthetic pathway. Catalyzes the ATP-dependent conversion of formylglycinamide ribonucleotide (FGAR) and glutamine to yield formylglycinamidine ribonucleotide (FGAM) and glutamate. The FGAM synthase complex is composed of three subunits. PurQ produces an ammonia molecule by converting glutamine to glutamate. PurL transfers the ammonia molecule to FGAR to form FGAM in an ATP-dependent manner. PurS interacts with PurQ and PurL and is thought to assist in the transfer of the ammonia molecule from PurQ to PurL.
  Evidence for the pathway: by sequence model
Step 2 of 2: Phosphoribosylformylglycinamidine cyclo-ligase, gene purM (SPO2169), UniProt Q5LRF9, EC 6.3.3.1
  2-formamido-N(1)-(5-O-phospho-beta-D-ribosyl)acetamidine + ATP = 5-amino-1-(5-phospho-beta-D-ribosyl)imidazole + ADP + phosphate + H(+) [RHEA:23032]
  Location: Cytoplasm
  Evidence for the pathway: by sequence model

Sub-pathway: 5-amino-1-(5-phospho-D-ribosyl)imidazole-4-carboxamide from 5-amino-1-(5-phospho-D-ribosyl)imidazole-4-carboxylate
Step 1 of 2: Phosphoribosylaminoimidazole-succinocarboxamide synthase, gene purC (SPO1887), UniProt Q5LS81, EC 6.3.2.6
  5-amino-1-(5-phospho-D-ribosyl)imidazole-4-carboxylate + L-aspartate + ATP = (2S)-2-[5-amino-1-(5-phospho-beta-D-ribosyl)imidazole-4-carboxamido]succinate + ADP + phosphate + 2 H(+) [RHEA:22628]
  Evidence for the pathway: by sequence model

Sub-pathway: 5-formamido-1-(5-phospho-D-ribosyl)imidazole-4-carboxamide from 5-amino-1-(5-phospho-D-ribosyl)imidazole-4-carboxamide (10-formyl THF route)
Step 1 of 1: Bifunctional purine biosynthesis protein PurH, gene purH (SPO3374), UniProt Q5LN38, EC 2.1.2.3, 3.5.4.10
  (6R)-10-formyltetrahydrofolate + 5-amino-1-(5-phospho-beta-D-ribosyl)imidazole-4-carboxamide = 5-formamido-1-(5-phospho-D-ribosyl)imidazole-4-carboxamide + (6S)-5,6,7,8-tetrahydrofolate [RHEA:22192]
  IMP + H2O = 5-formamido-1-(5-phospho-D-ribosyl)imidazole-4-carboxamide [RHEA:18445]
  Evidence for the pathway: by sequence model

Sub-pathway: IMP from 5-formamido-1-(5-phospho-D-ribosyl)imidazole-4-carboxamide
Step 1 of 1: Bifunctional purine biosynthesis protein PurH, gene purH (SPO3374), UniProt Q5LN38, EC 2.1.2.3, 3.5.4.10
  (6R)-10-formyltetrahydrofolate + 5-amino-1-(5-phospho-beta-D-ribosyl)imidazole-4-carboxamide = 5-formamido-1-(5-phospho-D-ribosyl)imidazole-4-carboxamide + (6S)-5,6,7,8-tetrahydrofolate [RHEA:22192]
  IMP + H2O = 5-formamido-1-(5-phospho-D-ribosyl)imidazole-4-carboxamide [RHEA:18445]
  Evidence for the pathway: by sequence model
